FMN regulon
Roseburia intestinalis L1-82, RegPrecise 3

Biological process: Riboflavin biosynthesis
Effector: Flavin mononucleotide
Regulator family: RF00050
Regulog: FMN - Clostridia-3
Regulator type: RNA regulatory element
Size: 2 genes in 2 operons
Method: comparative genomics reconstruction; positions are relative to the first gene's start codon

Regulated operons:
Operon ribD
  Element: ATGATCTTCAGGGCA... at -384 (score 114.5)
  ribD (ROSINTL182_02839): Diaminohydroxyphosphoribosylaminopyrimidine deaminase (EC 3.5.4.26) / 5-amino-6-(5-phosphoribosylamino)uracil reductase (EC 1.1.1.193)
Operon ribU
  Element: TAATTCTTCGGGGCA... at -152 (score 88.5)
  ribU (ROSINTL182_01713): Substrate-specific component RibU of riboflavin ECF transporter
